Long-acting sulfonamide
KEGG drug group DG01786

Class
* Antibacterial
* DG01787  Sulfonamide antibacterial

Members
* Sulfadimethoxine
* D01142  Sulfadimethoxine (JAN/USP)
* D08538  Sulfadimethoxine sodium (USP)
* D01216  Sulfalene (USAN); Sulfamethopyrazine (JAN)
* D02450  Sulfametomidine (JAN)
* D02517  Sulfameter (USAN); Sulfametoxydiazine (INN)
* Sulfamethoxypyridazine
* D02439  Sulfamethoxypyridazine (INN)
* D08540  Sulfamethoxypyridazine sodium salt
* D07240  Sulfaperin (INN)
* D02435  Sulfamerazine (INN)
* D01954  Sulfaphenazole (JAN/INN)
* D07241  Sulfamazone (INN)
* Sulfamonomethoxine
* D01141  Sulfamonomethoxine (JAN/USAN/INN)
* D02001  Sulfamonomethoxine sodium (JAN)
* D05023  Sulfamonomethoxine hydrate (JP19)
* D00580  Sulfadoxine (JAN/USP/INN)

Comment
* ATC code: J01ED
